Caption: Schematic diagram of PAC1R-mediated signaling pathways regulating neuroblastoma cell proliferation and migration. Upon binding of PACAP38, PAC1R activates multiple G protein pathways, including Gαs, Gα12/13, and Gαq/11. Activation of Gαs promotes cell proliferation via the cAMP/EPAC pathway, which stimulates ERK and AKT signaling independently of PKA. Concurrently, activation of Gαq/11 and Gα12/13 drives cell migration through the RhoGEF/RhoA/ROCK signaling axis. The PAC1R-selective antibody AMG-301 effectively blocks PACAP38-induced G protein activation, as well as downstream proliferative and migratory responses in neuroblastoma cells. The figure was created using BioRender.com
Paper: Activation of the pituitary adenylate cyclase-activating polypeptide type I receptor promotes neuroblastoma proliferation and migration through distinct G protein pathways. Sarah Jang, et al. Cell Commun Signal. 2026;24(NA). PMC12892574, F7
Pathway figure: PAC1R-mediated signaling pathways regulating neuroblastoma cell proliferation and migration
